A human gene variant entry

## Variations
- mutations; OmimVar: 608419

## Networks
- Valine, leucine and isoleucine degradation (nt06024)

## Diseases
- Methylmalonic aciduria (H00174)

Name of this variant: MCEE deficiency
KEGG variant 84693v1, Homo sapiens
Type: Loss of function
Gene: MCEE  methylmalonyl-CoA epimerase

## References
- Bikker H et al. A homozygous nonsense mutation in the methylmalonyl-CoA epimerase gene (MCEE) results in mild methylmalonic aciduria. Hum Mutat 27:640-3 (2006) PMID:16752391
